Olfr912 (MGI:MGI:3030746)
GO-CAM causal activity model. Organism: Mus musculus.

Annotated activities:
- Or8b48 acts causally upstream of or within G protein-coupled receptor signaling pathway [PMID 14611657]
- Or8b48 acts causally upstream of or within sensory perception of smell [PMID 14611657]
- Or8b48 has olfactory receptor activity [PMID 14611657]
Other statements:
- Or8b48 (located in membrane) [PMID 14611657]